ifng1r (ZFIN:ZDB-GENE-060210-1)
GO-CAM causal activity model. Organism: Danio rerio.

Annotated activities:
- ifng1r acts causally upstream of or within defense response to Gram-negative bacterium [direct assay: PMID 16005068]
- ifng1r acts causally upstream of or within immune response [direct assay: PMID 16005068]
- ifng1r acts causally upstream of or within defense response to bacterium [mutant phenotype: PMID 19779068]